Curated lipid reactions of one Mus musculus enzyme (SwissLipids):

- hexanoyl-CoA + H2O => adenosine 3',5'-bisphosphate + 2 H+ + hexanoyl-4'-phosphopantetheine [RHEA:49981]
- octanoyl-CoA + H2O => octanoyl-4'-phosphopantetheine + 2 H+ + adenosine 3',5'-bisphosphate [RHEA:50017]
- H2O + butanoyl-CoA => adenosine 3',5'-bisphosphate + 2 H+ + butanoyl-4'-phosphopantetheine [RHEA:49977]
- 1 H2O + 1 decanoyl-CoA => 1 decanoyl-4'-phosphopantetheine + 2 H+ + 1 adenosine 3',5'-bisphosphate [RHEA:50021]
- 1 H2O + 1 dodecanoyl-CoA => 2 H+ + 1 adenosine 3',5'-bisphosphate + 1 dodecanoyl-4'-phosphopantetheine [RHEA:50025]
- 1 tetradecanoyl-CoA + 1 H2O => 1 adenosine 3',5'-bisphosphate + 2 H+ + 1 tetradecanoyl-4'-phosphopantetheine [RHEA:50029]
- H2O + choloyl-CoA => 2 H+ + choloyl-4'-phosphopantetheine + adenosine 3',5'-bisphosphate [RHEA:50037]
- 3alpha,7alpha,12alpha-trihydroxy-5beta-cholestan-26-oyl-CoA(4-) + H2O => 2 H+ + adenosine 3',5'-bisphosphate + 3alpha,7alpha,12alpha-trihydroxy-5beta-cholestan-26-oyl-4'-phosphopantetheine [RHEA:50041]

The entry described above is Nudt7 (Peroxisomal coenzyme A diphosphatase NUDT7, Q99P30, 1), Mus musculus.